Compound: 3-(3,4-Dihydroxyphenyl)lactate
KEGG compound C01207
Also called: 3,4-Dihydroxyphenyllactic acid

[Properties]
  Formula: C9H10O5
  Exact mass: 198.0528
  Mol weight: 198.17

[Cross-references]
  CAS: 23028-17-3
  PubChem: 4430
  ChEBI: 17807
  KNApSAcK: C00031720
  J-GLOBAL: J493.965D
